Pathway: IMP biosynthesis via de novo pathway
Organism: Cereibacter sphaeroides (strain ATCC 17023 / DSM 158 / JCM 6121 / CCUG 31486 / LMG 2827 / NBRC 12203 / NCIMB 8253 / ATH 2.4.1.) (Rhodobacter sphaeroides)

Class: Purine metabolism

Sub-pathway: 5-amino-1-(5-phospho-D-ribosyl)imidazole from N(2)-formyl-N(1)-(5-phospho-D-ribosyl)glycinamide
Step 1 of 2: Phosphoribosylformylglycinamidine synthase subunit PurL, gene purL (RHOS4_15430), UniProt Q3J273, EC 6.3.5.3
  N(2)-formyl-N(1)-(5-phospho-beta-D-ribosyl)glycinamide + L-glutamine + ATP + H2O = 2-formamido-N(1)-(5-O-phospho-beta-D-ribosyl)acetamidine + L-glutamate + ADP + phosphate + H(+) [RHEA:17129]
  Location: Cytoplasm
  Function: Part of the phosphoribosylformylglycinamidine synthase complex involved in the purines biosynthetic pathway. Catalyzes the ATP-dependent conversion of formylglycinamide ribonucleotide (FGAR) and glutamine to yield formylglycinamidine ribonucleotide (FGAM) and glutamate. The FGAM synthase complex is composed of three subunits. PurQ produces an ammonia molecule by converting glutamine to glutamate. PurL transfers the ammonia molecule to FGAR to form FGAM in an ATP-dependent manner. PurS interacts with PurQ and PurL and is thought to assist in the transfer of the ammonia molecule from PurQ to PurL.
  Evidence for the pathway: by sequence model
Step 1 of 2: Phosphoribosylformylglycinamidine synthase subunit PurQ, gene purQ (RHOS4_07140), UniProt Q3J4K2, EC 6.3.5.3, 3.5.1.2
  N(2)-formyl-N(1)-(5-phospho-beta-D-ribosyl)glycinamide + L-glutamine + ATP + H2O = 2-formamido-N(1)-(5-O-phospho-beta-D-ribosyl)acetamidine + L-glutamate + ADP + phosphate + H(+) [RHEA:17129]
  L-glutamine + H2O = L-glutamate + NH4(+) [RHEA:15889]
  Location: Cytoplasm
  Function: Part of the phosphoribosylformylglycinamidine synthase complex involved in the purines biosynthetic pathway. Catalyzes the ATP-dependent conversion of formylglycinamide ribonucleotide (FGAR) and glutamine to yield formylglycinamidine ribonucleotide (FGAM) and glutamate. The FGAM synthase complex is composed of three subunits. PurQ produces an ammonia molecule by converting glutamine to glutamate. PurL transfers the ammonia molecule to FGAR to form FGAM in an ATP-dependent manner. PurS interacts with PurQ and PurL and is thought to assist in the transfer of the ammonia molecule from PurQ to PurL.
  Evidence for the pathway: by sequence model
Step 2 of 2: Phosphoribosylformylglycinamidine cyclo-ligase, gene purM (RHOS4_05490), UniProt Q3J517, EC 6.3.3.1
  2-formamido-N(1)-(5-O-phospho-beta-D-ribosyl)acetamidine + ATP = 5-amino-1-(5-phospho-beta-D-ribosyl)imidazole + ADP + phosphate + H(+) [RHEA:23032]
  Location: Cytoplasm
  Evidence for the pathway: by sequence model

Sub-pathway: 5-formamido-1-(5-phospho-D-ribosyl)imidazole-4-carboxamide from 5-amino-1-(5-phospho-D-ribosyl)imidazole-4-carboxamide (10-formyl THF route)
Step 1 of 1: Bifunctional purine biosynthesis protein PurH, gene purH (RHOS4_27180), UniProt Q3IYU8, EC 2.1.2.3, 3.5.4.10
  (6R)-10-formyltetrahydrofolate + 5-amino-1-(5-phospho-beta-D-ribosyl)imidazole-4-carboxamide = 5-formamido-1-(5-phospho-D-ribosyl)imidazole-4-carboxamide + (6S)-5,6,7,8-tetrahydrofolate [RHEA:22192]
  IMP + H2O = 5-formamido-1-(5-phospho-D-ribosyl)imidazole-4-carboxamide [RHEA:18445]
  Evidence for the pathway: by sequence model

Sub-pathway: IMP from 5-formamido-1-(5-phospho-D-ribosyl)imidazole-4-carboxamide
Step 1 of 1: Bifunctional purine biosynthesis protein PurH, gene purH (RHOS4_27180), UniProt Q3IYU8, EC 2.1.2.3, 3.5.4.10
  (6R)-10-formyltetrahydrofolate + 5-amino-1-(5-phospho-beta-D-ribosyl)imidazole-4-carboxamide = 5-formamido-1-(5-phospho-D-ribosyl)imidazole-4-carboxamide + (6S)-5,6,7,8-tetrahydrofolate [RHEA:22192]
  IMP + H2O = 5-formamido-1-(5-phospho-D-ribosyl)imidazole-4-carboxamide [RHEA:18445]
  Evidence for the pathway: by sequence model
